Ligand: Krn
Organism: Drosophila melanogaster

Receptors in cell-cell communication lists:
Egfr (Epidermal growth factor receptor): listed by FlyPhoneDB, FlyPhoneDB2; EGFR signaling pathway; high rank; annotation